Compound: Symlandine
KEGG compound C10408
Also called: 7-Angelyl-9-(-)-viridiflorylretronecine

Properties:
* Formula: C20H31NO6
* Exact mass: 381.2151
* Mol weight: 381.46

Classification:
* Phytochemical compounds > Alkaloids > Alkaloids derived from ornithine > Pyrrolizidine alkaloids

Cross-references:
* CAS: 74410-74-5
* PubChem: 12594
* ChEBI: 9374
* KNApSAcK: C00002122
* J-GLOBAL: J21.389F
